Candidate Homo sapiens genes, from OCR of the figure and alias matching: DROSHA, AGO4, AGO1, AGO2, AGO3
Candidate Mus musculus genes, from OCR of the figure and alias matching: Drosha, Ago4, Ago1, Ago2, Ago3

Caption: Canonical pathway for miRNA biogenesis.
Paper: MicroRNAs and Progesterone Receptor Signaling in Endometriosis Pathophysiology. Warren B. Nothnick. Cells. 2022 Apr;11(7):1096. PMC8997421, F1
Pathway figure: MicroRNAs and Progesterone Receptor Signaling in Endometriosis Pathophysiology
